Relations of Homo sapiens THYN1 in Comparative Toxicogenomics Database, through Pathway Commons
Pathway Commons computed the links between genes from records about chemicals. Many just mean that two genes share a chemical or a treatment in the cited papers.

THYN1 has its expression controlled by INS [PMID 28628672]; NOG [PMID 27188386].
THYN1 has its state changed by OGA.
THYN1 is affected by (-)-epigallocatechin 3-gallate [PMID 22079256]; 17beta-estradiol [PMID 23019147]; 17beta-hydroxy-5alpha-androstan-3-one [PMID 29581250]; 3-isobutyl-1-methyl-7H-xanthine [PMID 28628672]; Arsenic Trioxide [PMID 20458559]; CGP 52608 [PMID 28238834]; Copper [PMID 20971185]; N(alpha)-methyl-L-tryptophan [PMID 31054353]; S-(1,2-dichlorovinyl)-L-cysteine [PMID 35811015]; Selenium [PMID 19244175]; Vitamin E [PMID 19244175]; aristolochic acid A [PMID 33212167]; beauvericin [PMID 32407736]; bisphenol A [PMID 28628672]; chromium(6+) [PMID 30690063]; cisplatin [PMID 27392435]; copper(II) sulfate [PMID 19549813]; cyclosporin A [PMID 20106945, 25562108]; dexamethasone [PMID 28628672]; dicrotophos [PMID 28302478]; disodium selenite [PMID 18175754]; dorsomorphin [PMID 27188386]; doxorubicin [PMID 29803840]; enniatin [PMID 32407736]; enzyme inhibitor [PMID 23301498].
THYN1 is affected by hydrogen peroxide [PMID 18951874]; indometacin [PMID 28628672]; ivermectin [PMID 32959892]; lipopolysaccharide [PMID 35811015]; paracetamol [PMID 21420995, 29067470]; phenobarbital [PMID 19159669]; potassium chromate [PMID 22079256, 22714537]; quercetin [PMID 21632981]; trichostatin A [PMID 26272509, 27188386]; valproic acid [PMID 29154799].
THYN1 is in a complex with RORA.